GMPS (Homo sapiens): relations recorded in Comparative Toxicogenomics Database
Pathway Commons computed the links between genes from records about chemicals. Many just mean that two genes share a chemical or a treatment in the cited papers.

GMPS has its state changed by ABCC1 [PMID 12018890, 23052202, 26598702]; AQP9 [PMID 15336539, 16968895, 19100828, 23563754, 25953102, 26598702]; CSF3 [PMID 22940758, 26598702]; OGA; SLC2A1 [PMID 17064664, 26598702].
GMPS is affected by 1-chloro-2,4-dinitrobenzene; Arsenic Trioxide [PMID 19364129, 25419056, 26598702]; Bisphenol B [PMID 34186270]; CGP 52608 [PMID 28238834]; Copper [PMID 20971185]; Enterolactone [PMID 19167446]; FR900359 [PMID 37730182]; all-trans-retinoic acid [PMID 33167477]; aristolochic acid A [PMID 33212167]; atrazine [PMID 22378314]; benzo[a]pyrene [PMID 24464499, 30157460]; bisphenol A [PMID 33670352, 37567409]; bisphenol F [PMID 34186270]; caffeine [PMID 35688186]; cisplatin [PMID 30871063]; coumarin [PMID 35688186]; coumestrol [PMID 19167446]; diethylstilbestrol [PMID 36621641]; disodium selenite [PMID 18175754]; enzyme inhibitor [PMID 23301498]; ivermectin [PMID 32959892]; methyl methanesulfonate [PMID 23649840]; methylmercury chloride [PMID 28001369]; perfluorooctane-1-sulfonic acid [PMID 24301089]; perfluorooctanoic acid [PMID 22609092].
GMPS is affected by poly(propyleneimine) analog [PMID 16308212]; ribonucleotide; tunicamycin [PMID 29453283]; valproic acid [PMID 23179753, 27188386].
GMPS is in a complex with RORA.